Btk (MGI:MGI:88216)
GO-CAM causal activity model. Organism: Mus musculus.

Annotated activities:
- Btk acts causally upstream of or within B cell affinity maturation [mutant phenotype: PMID 7680896]
- Btk acts causally upstream of or within negative regulation of B cell proliferation [mutant phenotype: PMID 7680896]
- Btk acts causally upstream of or within cell maturation (occurs in spleen; results in maturation of immature B cell) [mutant phenotype: PMID 14734712]
- Btk acts causally upstream of or within protein phosphorylation [direct assay: PMID 12235209]
- Btk acts causally upstream of or within cell maturation (occurs in bone marrow; results in maturation of immature B cell) [mutant phenotype: PMID 14734712]
- Btk acts causally upstream of or within cellular response to interleukin-7 [mutant phenotype: PMID 7680896]
- Btk acts causally upstream of or within peptidyl-tyrosine phosphorylation [direct assay: PMID 10872802]
- Btk has protein binding; input Arid3a [physical interaction: PMID 15456761]
- Btk has protein binding; input Cmtm3; occurs in B cell [physical interaction: PMID 15196959]
- Btk has protein binding; input Mllt1 [physical interaction: PMID 11007757]
- Btk has protein tyrosine kinase activity [direct assay: PMID 11007757]
Other statements:
- Btk (located in cytoplasm) [direct assay: PMID 11007757]
- Btk (located in cytoplasmic vesicle) [direct assay: PMID 14657254]
- Btk (located in nucleus) [direct assay: PMID 11007757]